A KEGG ortholog group

## Diseases
* Neurodevelopmental disorder with defects of ubiquitin-proteasome system (H02715)

## Functional classification
* KEGG Orthology (KO) > Brite Hierarchies > Protein families: genetic information processing > Ubiquitin system
* Enzymes > 2. Transferases > 2.3  Acyltransferases > 2.3.2  Aminoacyltransferases > 2.3.2.26  HECT-type E3 ubiquitin transferase
* Ubiquitin system > Ubiquitin ligases (E3) > HECT type E3

The ortholog described above: E3 ubiquitin-protein ligase HECW2
KEGG ortholog K12168
Symbol: HECW2
EC: 2.3.2.26

## Genes in model organisms
* Homo sapiens (human): HECW2
* Mus musculus (house mouse): Hecw2
* Drosophila melanogaster (fruit fly): Hecw
* Rattus norvegicus (rat): Hecw2
* Danio rerio (zebrafish): hecw2a, hecw2b

## References
* Miyazaki K et al. A novel HECT-type E3 ubiquitin ligase, NEDL2, stabilizes p73 and enhances its transcriptional activity. Biochem Biophys Res Commun 308:106-13 (2003) PMID:12890487
